Reaction: Protein N-phosphohistidine + D-Mannose <-> D-Mannose 6-phosphate + Protein histidine (SABIO-RK)

Salmonella typhimurium: protein-Npi-phosphohistidine---D-mannose phosphotransferase (EC 2.7.1.191).
  - D-Mannose + Protein N-phosphohistidine => D-Mannose 6-phosphate + Protein histidine; pH 7.5; concentration(D-Mannose) 0.01 M, Km(D-Mannose) 4.5e-05 M, concentration(Protein N-phosphohistidine) 2.5e-05 M
  - Protein N-phosphohistidine + D-Mannose => Protein histidine + D-Mannose 6-phosphate; pH 7.5; Km(D-Mannose) 4e-05 M
Streptococcus pyogenes: protein-Npi-phosphohistidine---D-mannose phosphotransferase (EC 2.7.1.191), Q48WG5. Source: Molecular characterization of group A Streptococcus maltodextrin catabolism and its role in pharyngitis (PMID 18485073).
  - D-Mannose + Protein N-phosphohistidine => Protein histidine + D-Mannose 6-phosphate; rate law Michaelis-Menten; Vmax 1.383e-09 mol/s, Km(D-Mannose 6-phosphate) 9.7e-06 M, concentration(D-Mannose 6-phosphate) 5e-08 to 5e-05 M
  - D-Mannose + Protein N-phosphohistidine => Protein histidine + D-Mannose 6-phosphate; concentration(D-Mannose 6-phosphate) 5e-08 to 5e-05 M, Vmax 1.033e-09 mol/s, Km(D-Mannose 6-phosphate) 1.39e-05 M
  - Protein N-phosphohistidine + D-Mannose => Protein histidine + D-Mannose 6-phosphate; Km(D-Mannose 6-phosphate) 8.5e-06 M, concentration(D-Mannose 6-phosphate) 5e-08 to 5e-05 M, Vmax 1.2e-09 mol/s
  - Protein N-phosphohistidine + D-Mannose => D-Mannose 6-phosphate + Protein histidine; concentration(D-Mannose 6-phosphate) 5e-08 to 5e-05 M, Km(D-Mannose 6-phosphate) 2.63e-05 M, Vmax 6.167e-10 mol/s
  - Protein N-phosphohistidine + D-Mannose => Protein histidine + D-Mannose 6-phosphate; Vmax 1.517e-09 mol/s, Km(D-Mannose 6-phosphate) 8.4e-06 M, concentration(D-Mannose 6-phosphate) 5e-08 to 5e-05 M
  - D-Mannose + Protein N-phosphohistidine => D-Mannose 6-phosphate + Protein histidine; concentration(D-Mannose 6-phosphate) 5e-08 to 5e-05 M, Km(D-Mannose 6-phosphate) 1.03e-05 M, Vmax 1.517e-09 mol/s
  - D-Mannose + Protein N-phosphohistidine => D-Mannose 6-phosphate + Protein histidine; Vmax 1.45e-09 mol/s, Km(D-Mannose 6-phosphate) 9.8e-06 M, concentration(D-Mannose 6-phosphate) 5e-08 to 5e-05 M